Target: Kir2.1
Class: voltage-gated ion channel
Family: Inwardly rectifying potassium channels (KIR)
Genes: human KCNJ2; mouse Kcnj2; rat Kcnj2

Ligands:
- Endogenous: PIP2 (activator, agonist; mouse; PMID 15980413, 9486652, 11172809)
- Endogenous: Mg2+ (channel blocker, antagonist, non-selective; pKd 4.8; mouse; PMID 7748552)
- Endogenous: putrescine (channel blocker, antagonist; pKd 5.1; mouse; PMID 7748552, 8866861)
- Endogenous: spermidine (channel blocker, antagonist; pKd 8.1; mouse; PMID 7748552)
- Endogenous: spermine (channel blocker, antagonist; pKd 9.1; mouse; PMID 7748552, 8866861)
- Endogenous: oleoyl-CoA (gating inhibitor, antagonist; mouse; PMID 15980413, 16777940)
- Ba2+ (channel blocker, antagonist; pKd 3.9-5.6; mouse; PMID 11454958)
- Cs+ (channel blocker, antagonist; pKd 1.3-4.0; mouse; PMID 8799888)
- Rb+ (channel blocker, antagonist; mouse; PMID 8799888)